pyruvate fermentation to acetate VIII

2 reactions in ModelSEED biochemistry, ordered through shared intermediates.

1. pyruvate carboxy-lyase (acetaldehyde-forming) (rxn00168): Pyruvate + H+ => CO2 + Acetaldehyde. EC 4.1.1.1; dG'0 -3.5 +/- 1.2 kcal/mol (Group contribution)
2. Acetaldehyde:NADP+ oxidoreductase (rxn00507): H2O + NADP + Acetaldehyde => NADPH + Acetate + 2 H+. EC 1.2.1.3, 1.2.1.4, 1.2.1.5; dG'0 -9.8 +/- 0.4 kcal/mol (eQuilibrator)

Classes: Pyruvate Fermentation to Acetate; Fermentation to Acetate; Fermentation of Pyruvate; Fermentation to Short-Chain Fatty Acids; ; Carboxylate Degradation; Generation of Precursor Metabolite and Energy; Degradation/Utilization/Assimilation

Contains: acetaldehyde biosynthesis II